The involvement of death receptor pathway (right half) and mitochondrial pathway mediated (left half) apoptosis in nurse cell formation
Trichinella spiralis: nurse cell formation with emphasis on analogy to muscle cell repair. Zhiliang Wu, et al. Parasit Vectors. 2008;1:27-27. PMC2538513, Figure 2

Schematic illustration of the involvement of death receptor pathway (right half) and mitochondrial pathway mediated (left half) apoptosis in nurse cell formation. Upon binding with TNF-α, TNF-RI recruits TRADD which functions as a platform adapter that recruits several signaling molecules. The recruitment of TRADD and FADD results in autocatalytic activation of procaspase 8. Activated caspase 8 cleaves effector procaspase 3 which plays a role in apoptosis in the basophilic cytoplasm of Trichinella infected muscle cells. On the other hand, the binding of TNF-α and TNF-RI induces the sequential recruitment of TRADD, TRAF2 and RIP, which leads to the activation of NF-kB. The activated NF-kB acts for anti-apoptosis in the basophilic cytoplasm. In mitochondrial pathway, Bax induces apoptosis by forming the membrane pore in mitochondria from which cytochrome c is released. Cytochrome c activates caspase 9 which in turn activates caspase 3 to induce apoptosis in infected muscle cells. As a co-factor, Apaf-1 plays a role with caspase 9 in apoptosis in the basophilic cytoplasm. On the other hand, Akt plays an anti-apoptosis role in the eosinophilic cytoplasm by inactivating proapoptotic proteins such as Bad and caspase 9. This figure referred the review by Gupta [].

Candidate Homo sapiens genes, from OCR of the figure and alias matching: TNF, TRADD, FADD, TRAF2, APAF1
